L-isoleucine biosynthesis in Methanothrix thermoacetophila (strain DSM 6194 / JCM 14653 / NBRC 101360 / PT) (Methanosaeta thermophila)

Class: Amino-acid biosynthesis

Sub-pathway: L-isoleucine from 2-oxobutanoate
Step 2 of 4: Ketol-acid reductoisomerase (NADP(+)), gene ilvC (Mthe_0112), UniProt A0B5E0, EC 1.1.1.86
  (2R)-2,3-dihydroxy-3-methylbutanoate + NADP(+) = (2S)-2-acetolactate + NADPH + H(+) [RHEA:22068]
  (2R,3R)-2,3-dihydroxy-3-methylpentanoate + NADP(+) = (S)-2-ethyl-2-hydroxy-3-oxobutanoate + NADPH + H(+) [RHEA:13493]
  Cofactors: Mg(2+)
  Function: Involved in the biosynthesis of branched-chain amino acids (BCAA). Catalyzes an alkyl-migration followed by a ketol-acid reduction of (S)-2-acetolactate (S2AL) to yield (R)-2,3-dihydroxy-isovalerate. In the isomerase reaction, S2AL is rearranged via a Mg-dependent methyl migration to produce 3-hydroxy-3-methyl-2-ketobutyrate (HMKB). In the reductase reaction, this 2-ketoacid undergoes a metal-dependent reduction by NADPH to yield (R)-2,3-dihydroxy-isovalerate.
  Evidence for the pathway: by sequence model
Step 3 of 4: Dihydroxy-acid dehydratase, gene ilvD (Mthe_0673), UniProt A0B6Y9, EC 4.2.1.9
  (2R)-2,3-dihydroxy-3-methylbutanoate => 3-methyl-2-oxobutanoate + H2O [RHEA:24809]
  (2R,3R)-2,3-dihydroxy-3-methylpentanoate => (S)-3-methyl-2-oxopentanoate + H2O [RHEA:27694]
  Cofactors: [2Fe-2S] cluster, Mg(2+)
  Evidence for the pathway: by sequence model
